A KEGG ortholog group

## Reactions catalysed
D-Tagatose 6-phosphate <=> D-Fructose 6-phosphate (R11623)

## Pathways
Galactose metabolism (map00052)
Metabolic pathways (map01100)

## Functional classification
Enzymes > 5. Isomerases > 5.1  Racemases and epimerases > 5.1.3  Acting on carbohydrates and derivatives > 5.1.3.40  this ortholog

The ortholog described above: D-tagatose 6-phosphate 4-epimerase
KEGG ortholog K21622
Symbol: tag6PK
EC: 5.1.3.40

## Cross-references
COG: COG4573

## References
Wichelecki DJ et al. ATP-binding Cassette (ABC) Transport System Solute-binding Protein-guided Identification of Novel d-Altritol and Galactitol Catabolic Pathways in Agrobacterium tumefaciens C58. J Biol Chem 290:28963-76 (2015) doi:10.1074/jbc.M115.686857
